# Ror1
Organism: Mus musculus
Protein name: Inactive tyrosine-protein kinase transmembrane receptor ROR1

Ligands in cell-cell communication lists:
- Wnt5a (Protein Wnt-5a): listed by Baccin 2020, CellTalkDB, ConnectomeDB2025, LIANA mouse consensus, NicheNet v1, OmniPath ligrecextra, Skelly 2018; inferred from the human pair; predicted; stimulation; Cytokine; secreted ligand; curators' verdict: not expressed; PMID 26840931, 18287027, 26690702, 22343533, 23331499, 23151663, 21481194
- Wnt3 (Proto-oncogene Wnt-3): listed by CellTalkDB, NicheNet v1; predicted; PMID 21078818
- Dsc2 (Desmocollin-2): listed by NicheNet v1; predicted
- Dsg2 (Desmoglein-2): listed by NicheNet v1; predicted
- Jag2 (Protein jagged-2): listed by NicheNet v1; predicted
- Ngf (Beta-nerve growth factor): listed by NicheNet v1; predicted
- Pcdh7: listed by NicheNet v1; predicted
- Ptn (Pleiotrophin): listed by ConnectomeDB2025; inferred from the human pair; PMID 36178190
- Wnt3a (Protein Wnt-3a): listed by LIANA mouse consensus